Reaction: 2 a reduced ferredoxin [iron-sulfur] cluster + a stearoyl-[acp] + O2 = 2 an oxidized ferredoxin [iron-sulfur] cluster + Oleoyl-[acyl-carrier protein] + 2 H2O
Not balanced or not checked.

The same reaction in each source database:
- KEGG: Octadecanoyl-[acyl-carrier protein] + 2 Reduced ferredoxin + Oxygen + 2 H+ <=> Oleoyl-[acyl-carrier protein] + 2 Oxidized ferredoxin + 2 H2O

Names: stearoyl-[acyl-carrier protein],reduced-ferredoxin:oxygen oxidoreductase (9,10 cis-dehydrogenating); stearoyl-[acyl-carrier-protein] 9-desaturase
EC numbers: 1.14.19.2 (stearoyl-[acyl-carrier-protein] 9-desaturase)
Source identifiers: KEGG R03370
MetaNetX MNXR148126
